Automatic matches of the figure's words to Homo sapiens gene names (unchecked): SIRT1, NAMPT, CLOCK

Caption: Linking the circadian clock with the NAD+ salvage pathway. The NAMPT enzyme is the limiting factor in the NAD+ salvage pathway; thus, because the NAMPT gene is regulated by the circadian CLOCK:BMAL1 machinery, its product, the NAD+ metabolite, oscillates via this NAMPT transcriptional feedback loop. The HDAC, SIRT1, among other functions, acts as a repressor of the clock machinery by effecting deacetylation of the BMAL1 protein and histones at CCGs (see also ). Thus, whereas the enzymatic activity of SIRT1 oscillates in a circadian manner via the circadian controlled supply of its metabolite, NAD+, its activity also constitutes an enzymatic feedback loop for the circadian clock via its repressive activity at the NAMPT gene.
Paper: Metabolic Signaling to Chromatin. Shelley L. Berger, et al. Cold Spring Harb Perspect Biol. 2016 Nov;8(11):a019463. PMC5088527, Figure 7
Pathway figure: Linking the circadian clock with the NAD+ salvage pathway
